araloside A
Homo sapiens, Comparative Toxicogenomics Database, MeSH C071578

Araloside A results in decreased expression of mRNA:
- IL1B, IL6 (PMID 31004595)

Araloside A results in decreased secretion of protein:
- IL1B, IL6 (PMID 31004595)

Araloside A results in decreased phosphorylation of protein:
- NFKBIA, RELA (PMID 31004595)

Araloside A results in decreased expression of protein:
- BCL2 (PMID 31004595)

Effects on cell and tissue processes:
- araloside A results in increased apoptotic process, in Synoviocytes, Cell Line, Transformed (PMID 31004595)
- araloside A results in decreased cellular metabolic process, in Synoviocytes, Cell Line, Transformed (PMID 31004595)
- araloside A results in increased cysteine-type endopeptidase activity involved in apoptotic process, in Synoviocytes, Cell Line, Transformed (PMID 31004595)
- araloside A results in decreased nitric oxide biosynthetic process, in Synoviocytes, Cell Line, Transformed (PMID 31004595)
- araloside A results in decreased prostaglandin biosynthetic process, in Synoviocytes, Cell Line, Transformed (PMID 31004595)
- [araloside A results in decreased prostaglandin biosynthetic process] which results in decreased abundance of Dinoprostone, in Synoviocytes, Cell Line, Transformed (PMID 31004595)
